Ciz1 (MGI:MGI:1920234)
Organism: Mus musculus
Type: Gene Ontology causal activity model

Annotated activities:
- Ciz1 has cyclin binding; input Ccna2 [PMID 20215406]
- Ciz1 has cyclin binding; input Ccne1 [PMID 20215406]
- Ciz1 acts causally upstream of or within positive regulation of DNA-templated DNA replication initiation [PMID 15585571]
- Ciz1 acts causally upstream of or within maintenance of protein location in nucleus [PMID 20215406]
Other statements:
- Ciz1 (located in nucleus) [PMID 15585571]